Defective SLC12A6 causes agenesis of the corpus callosum, with peripheral neuropathy (ACCPN)

Organism: Homo sapiens
Source: Reactome R-HSA-5619039

Part of: SLC transporter disorders

K+/Cl- cotransport is implicated not only in regulatory volume decrease, but also in transepithelial salt absorption, renal K+ secretion, myocardial K+ loss during ischemia and regulation of neuronal Cl- concentration. Four genes (SLC12A4-7) encode the K+/Cl- cotransporters KCC1-4 respectively. Cotransport of K+ and Cl- is electroneutral with a 1:1 stoichiometry. These cotransporters function as homomultimers or heteromultimers with other K+/Cl- cotransporters. SLC12A6 encodes KCC3 which is highly expressed in heart, brain, spinal cord, kidney, muscle, pancreas and placenta. Defects in SLC12A6 are a cause of agenesis of the corpus callosum with peripheral neuropathy (ACCPN; MIM:218000), a autosomal recessive disease characterised by severe progressive sensorimotor neuropathy, mental retardation, dysmorphic features and variable degree of agenesis of the corpus callosum (Howard et al. 2002, Dupre et al. 2003, Salin-Cantegrel et al. 2011).
PMID: 12368912, 12838516, 21628467

Steps:

(1) Defective SLC12A6 does not cotransport K+, Cl- from cytosol to extracellular region
K+/Cl- cotransport is implicated not only in regulatory volume decrease, but also in transepithelial salt absorption, renal K+ secretion, myocardial K+ loss during ischemia and regulation of neuronal Cl- concentration. Four genes (SLC12A4-7) encode the K+/Cl- cotransporters KCC1-4 respectively. Cotransport of K+ and Cl- is electroneutral with a 1:1 stoichiometry. These cotransporters function as homomultimers or heteromultimers with other K+/Cl- cotransporters. SLC12A6 encodes KCC3 which is highly expressed in heart, brain, spinal cord, kidney, muscle, pancreas and placenta. Defects in SLC12A6 are a cause of agenesis of the corpus callosum with peripheral neuropathy (ACCPN; MIM:218000), a autosomal recessive disease characterised by severe progressive sensorimotor neuropathy, mental retardation, dysmorphic features and variable degree of agenesis of the corpus callosum.
Mutations in SLC12A6 that can cause ACCPN include T813fs*813, F529fs*532, R1011*, R675* and R1134* (Howard et al. 2002, Salin-Cantegrel et al. 2011).
Failed reaction: it does not take place, and no products form. Normal inputs: Cl- + K+
Compartment: cytosol
Defective catalyst: SLC12A6 mutants [plasma membrane], lacking its normal potassium:chloride symporter activity
Where:
  SLC12A6 mutants = any of SLC12A6 F529fs*532, SLC12A6 R1011*, SLC12A6 R1134*, SLC12A6 R675*, SLC12A6 T813fs*813
  SLC12A6 F529fs*532: with Replacement of residues 529 to 532
  SLC12A6 T813fs*813: with Replacement of residues 813 to 1150
PMID: 12368912, 21628467

Participating genes (1): SLC12A6